Pathway figure: Provitamin A biosynthesis
Paper: From in planta Function to Vitamin-Rich Food Crops: The ACE of Biofortification. Simon Strobbe, et al. Front Plant Sci. 2018;9:1862. PMC6305313, F2
Automatic matches of the figure's words to Homo sapiens gene names (unchecked): VIT, TNFSF14, SLC26A4, BCR

Caption: Provitamin A biosynthesis. Enzymes involved in its biosynthesis are marked in blue. Connections to other vitamin pathways are indicated in red. Filled yellow boxes indicate the external influences on the biosynthesis, affected enzymes surrounded by a yellow square. The regulatory influences on DXS are derived from studies on Arabidopsis (), those on PSY from studies in maize, rice and tomato (; ). Cofactors are encircled in gray. Abbreviations (in order of appearance in the pathway): G3P, glyceraldehyde-3-phosphate; DXS, 1-deoxy-D-xylulose-5-phosphate synthase; DXP, 1-deoxy-D-xylulose-5-phospate; DXR, DXP reductoisomerase; IPP, isopentenyl diphosphate isomerase; IDI, isopentenyl diphosphate isomerase; DMAPP, dimethylallyl diphosphate; GGPPS, geranylgeranyl diphosphate synthase; GGPP, geranylgeranyl diphosphate; PSY, phytoene synthase; PDS, phytoene desaturase; ZISO, ζ-carotene isomerase; ZDS, ζ-carotene desaturase; CRTISO, carotene isomerase; β-LCY, lycopene-β-cyclase; -LCY, lycopene- -cyclase; BCH1, β-carotene hydroxylase; ZEP1, zeaxanthin epoxidase; VDE, violaxanthin de-epoxidase; AsA, ascorbate.
